Curated chemical-gene interactions, Comparative Toxicogenomics Database
Organism: Orbicella franksi

The compound results in increased expression of mRNA:
- ABCB1, HSP70 (PMID 19501419)

Compound: corexit 9527 (MeSH C021984)
